Recon 2: Eicosanoid metabolism (part 2 of 2)
Organism: Homo sapiens
257 reactions and 93 genes.

- H2O + 18-CoA-18-oxo-dinorleukotriene B4 <-> H+ + CoA + omega-carboxy-trinor-leukotriene B4 in the peroxisome. RE3560 (EC 3.1.2.2), encoded by (ACOT8) or (ACOT4) or (BAAT). PMID 11673457. IT - fixed proton
- CoA + CoA-20-COOH-18-oxo-LTE4 <-> Acetyl-CoA + CoA-omega-COOH-dinor-LTE4 in the peroxisome. RE3575 (EC 2.3.1.16), encoded by ACAA1. PMID 12054595.
- H2O + CoA-omega-COOH-dinor-LTE4 <-> H+ + CoA + 18-carboxy-dinor-LTE4 in the peroxisome. RE3574 (EC 3.1.2.2), encoded by (ACOT8) or (ACOT4) or (BAAT). PMID 11673457. IT - fixed proton
- O2 + CoA-omega-COOH-dinor-LTE4 -> Hydrogen peroxide + CoA-18-COOH-16E-dinor-LTE5 in the peroxisome. RE3580 (EC 1.3.3.6), encoded by (ACOX3) or (ACAA1) or (ACOX2) or (ACOX1). PMID 12054595.
- H+ + NADPH + CoA-18-COOH-16E-dinor-LTE5 <-> NADP+ + CoA-18-COOH-15E-dinor-LTE4 in the peroxisome. RE3581 (EC 1.3.1.34), encoded by DECR2. PMID 12054595.
- CoA-18-COOH-15E-dinor-LTE4 <-> 16E-18-oxo-18-CoA-dinor-LTE4 in the peroxisome. RE3582 (EC 5.3.3.8), encoded by (ECI2) or (EHHADH). PMID 12054595.
- H2O + 16E-18-oxo-18-CoA-dinor-LTE4 <-> 16(S)-hydroxy-18-oxo-18-CoA-LTE4 in the peroxisome. RE3583 (EC 4.2.1.17), encoded by EHHADH. PMID 12054595.
- H+ + NADH + 16,18-oxo-18-CoA-dinor-LTE4 <-> NAD+ + 16(S)-hydroxy-18-oxo-18-CoA-LTE4 in the peroxisome. RE3573 (EC 1.1.1.35), encoded by (HSD17B4) or (EHHADH). PMID 12054595.
- NAD+ + 20-hydroxy-leukotriene B4(1-) <-> H+ + NADH + 20-oxo-leukotriene B4 in the mitochondrion. RE3011 (EC 1.1.1.1), encoded by ADHFE1. PMID 11368003, 9799565, 9862787.
- H2O + NAD+ + 20-oxo-leukotriene B4 <-> 2 H+ + NADH + 20-carboxy-leukotriene-B4 in the mitochondrion. RE3012 (EC 1.2.1.3), encoded by (ALDH2) or (ALDH1B1) or (ALDH7A1). PMID 11368003, 9799565, 9862787.
- CoA + ATP + 20-carboxy-leukotriene-B4 <-> AMP + Diphosphate + 20-CoA-20-oxo-leukotriene B4 in the mitochondrion. RE3562 (EC 6.2.1.3), encoded by (ACSL4) or (ACSL3) or (ACSL1) or (ACSL5) or (ACSL6). PMID 9784915. IT - fixed proton
- O2 + 20-CoA-20-oxo-leukotriene B4 -> Hydrogen peroxide + 18E-20-oxo-20-CoA-LTB4 in the mitochondrion. RE3561 (EC 1.3.3.6), encoded by ACOX1. PMID 12054595.
- H2O + 18E-20-oxo-20-CoA-LTB4 <-> 20-CoA-20-oxo-18R-hydroxyleucotriene B4 in the mitochondrion. RE3563 (EC 4.2.1.17), encoded by (ECHS1) or (HADHA) or (EHHADH) or (HADHB). PMID 12054595.
- NAD+ + 20-CoA-20-oxo-18R-hydroxyleucotriene B4 <-> H+ + NADH + 18,20-dioxo-20-CoA-leukotriene B4 in the mitochondrion. RE3564 (EC 1.1.1.35), encoded by (HSD17B4) or (EHHADH) or (HADH) or (HSD17B10). PMID 12054595.
- H+ + NADPH + 20-carboxy-leukotriene-B4 <-> NADP+ + 20-COOH-10,11-dihydro-LTB4 in the mitochondrion. RE3597 (EC 1.1.1.184), encoded by DHRS4. PMID 8847485, 9862787.
- NAD+ + 20-hydroxy-leukotriene B4(1-) <-> H+ + NADH + 20-oxo-leukotriene B4 in the endoplasmic reticulum. RE3011 (EC 1.1.1.1), no gene assigned. PMID 11368003, 9799565, 9862787.
- H2O + NAD+ + 20-oxo-leukotriene B4 <-> 2 H+ + NADH + 20-carboxy-leukotriene-B4 in the endoplasmic reticulum. RE3012 (EC 1.2.1.3), encoded by (ALDH3A2) or (ALDH3A1). PMID 11368003, 9799565, 9862787.
- H2O + H+ + 20-carboxy-leukotriene-B4 <-> 20-trihydroxy-leukotriene-B4 in the endoplasmic reticulum. RE3016, no gene assigned. PMID 11368003, 9799565, 9862787.
- ATP + CoA + 20-carboxy-leukotriene-B4 <-> AMP + Diphosphate + 20-CoA-20-oxo-leukotriene B4 in the endoplasmic reticulum. RE3562 (EC 6.2.1.3), encoded by (SLC27A2) or (ACSL4) or (ACSL3) or (ACSL1) or (ACSL5) or (ACSL6). PMID 9784915. IT - fixed proton
- H2O + 20-oxo-leukotriene B4 <-> 20-dihydroxyleukotriene B4 in the endoplasmic reticulum. RE3017, no gene assigned. PMID 11368003, 9799565, 9862787.
- O2 + H+ + NADPH + 20-dihydroxyleukotriene B4 -> H2O + NADP+ + 20-trihydroxy-leukotriene-B4 in the endoplasmic reticulum. RE3015 (EC 1.14.13.30), encoded by (CYP4F2) or (CYP4F3) or (CYP4F22). PMID 11368003, 9799565, 9862787.
- H2O + NAD+ + 20-oxo-leukotriene B4 <-> 2 H+ + NADH + 20-carboxy-leukotriene-B4 in the cytosol. RE3012 (EC 1.2.1.3), encoded by (ALDH9A1) or (ALDH3A1). PMID 11368003, 9799565, 9862787.
- ATP + CoA + 20-carboxy-leukotriene-B4 <-> AMP + Diphosphate + 20-CoA-20-oxo-leukotriene B4 in the cytosol. RE3562 (EC 6.2.1.3), encoded by ACSL6. PMID 9784915.
- O2 + H+ + NADPH + 20-hydroxy-leukotriene B4(1-) -> H2O + NADP+ + 20-dihydroxyleukotriene B4 in the cytosol. RE3014 (EC 1.14.13.30), no gene assigned. PMID 11368003, 9799565, 9862787.
- O2 + H+ + NADPH + 20-dihydroxyleukotriene B4 -> H2O + NADP+ + 20-trihydroxy-leukotriene-B4 in the cytosol. RE3015 (EC 1.14.13.30), no gene assigned. PMID 11368003, 9799565, 9862787.
- O2 + H+ + NADPH + 20-hydroxy-leukotriene B4(1-) -> H2O + NADP+ + 20-dihydroxyleukotriene B4 in the endoplasmic reticulum. RE3014 (EC 1.14.13.30), encoded by (CYP4F2) or (CYP4F3) or (CYP4F22). PMID 11368003, 9799565, 9862787.
- NADP+ + 6-trans-leukotriene B4 <-> H+ + NADPH + 5-oxo-6-trans-leukotriene B4 in the cytosol. RE3307 (EC 1.1.1.184), encoded by (CBR3) or (CBR1). PMID 9694844.
- NADP+ + 6E-12-epi-leukotriene B4 <-> H+ + NADPH + 5-oxo-6E-12-epi-leukotriene B4 in the mitochondrion. RE3307 (EC 1.1.1.184), encoded by DHRS4. PMID 9694844.
- H+ + NADPH + 5-oxo-6E-12-epi-leukotriene B4 <-> NADP+ + 6,7-dihydro-5-oxo-12-epi-leukotriene B in the mitochondrion. RE3308 (EC 1.14.14.1), no gene assigned. PMID 9694844.
- CoA + ATP + 6,7-dihydro-5-oxo-12-epi-leukotriene B <-> AMP + Diphosphate + 5-oxo-12(R)-hydroxy-eicosa-8E,10E,14Z-trienoyl-CoA in the mitochondrion. RE3335 (EC 6.2.1.3), encoded by (ACSL4) or (ACSL3) or (ACSL1) or (ACSL5) or (ACSL6). PMID 9784915. IT - fixed proton
- O2 + 5-oxo-12(R)-hydroxy-eicosa-8E,10E,14Z-trienoyl-CoA -> Hydrogen peroxide + 5-oxo-12(R)-hydroxy-eicosa-2E,8E,10E,14Z-tetraenoyl-CoA in the mitochondrion. RE3334 (EC 1.3.3.6), encoded by ACOX1. PMID 7649996.
- H2O + 5-oxo-12(R)-hydroxy-eicosa-2E,8E,10E,14Z-tetraenoyl-CoA <-> 3(S),12(R)-dihydroxy-5-oxo-eicosa-8E,10E,14Z-trienoyl-CoA in the mitochondrion. RE3337 (EC 4.2.1.17), encoded by (ECHS1) or (HADHA) or (EHHADH) or (HADHB). PMID 7649996.
- NAD+ + 3(S),12(R)-dihydroxy-5-oxo-eicosa-8E,10E,14Z-trienoyl-CoA <-> H+ + NADH + 3,5-dioxo-12(R)-hydroxy-eicosa-8E,10E,14Z-trienoyl-CoA in the mitochondrion. RE3338 (EC 1.1.1.35), encoded by (HSD17B4) or (EHHADH) or (HADH) or (HSD17B10). PMID 7649996.
- CoA + ATP + 6,7-dihydro-5-oxo-12-epi-leukotriene B <-> AMP + Diphosphate + 5-oxo-12(S)-hydroxy-eicosa-8E,10E,14Z-trienoyl-CoA in the mitochondrion. RE3345 (EC 6.2.1.3), encoded by (ACSL4) or (ACSL3) or (ACSL1) or (ACSL5) or (ACSL6). PMID 9784915. IT - fixed proton
- O2 + 5-oxo-12(S)-hydroxy-eicosa-8E,10E,14Z-trienoyl-CoA -> Hydrogen peroxide + 5-oxo-12(S)-hydroxy-eicosa-2E,8E,10E,14Z-tetraenoyl-CoA in the mitochondrion. RE3341 (EC 1.3.3.6), encoded by ACOX1. PMID 7649996.
- H2O + 5-oxo-12(S)-hydroxy-eicosa-2E,8E,10E,14Z-tetraenoyl-CoA <-> 3(S),12(S)-dihydroxy-5-oxo-eicosa-8E,10E,14Z-trienoyl-CoA in the mitochondrion. RE3344 (EC 4.2.1.17), encoded by (ECHS1) or (HADHA) or (EHHADH) or (HADHB). PMID 7649996.
- NAD+ + 3(S),12(S)-dihydroxy-5-oxo-eicosa-8E,10E,14Z-trienoyl-CoA <-> H+ + NADH + 3,5-dioxo-12(S)-hydroxy-eicosa-8E,10E,14Z-trienoyl-CoA in the mitochondrion. RE3340 (EC 1.1.1.35), encoded by (HSD17B4) or (EHHADH) or (HADH) or (HSD17B10). PMID 7649996.
- NADP+ + 6E-12-epi-leukotriene B4 <-> H+ + NADPH + 5-oxo-6E-12-epi-leukotriene B4 in the peroxisome. RE3307 (EC 1.1.1.184), encoded by DHRS4. PMID 9694844.
- H+ + NADPH + 5-oxo-6E-12-epi-leukotriene B4 <-> NADP+ + 6,7-dihydro-5-oxo-12-epi-leukotriene B in the peroxisome. RE3308 (EC 1.14.14.1), no gene assigned. PMID 9694844.
- CoA + ATP + 6,7-dihydro-5-oxo-12-epi-leukotriene B <-> AMP + Diphosphate + 5-oxo-12(R)-hydroxy-eicosa-8E,10E,14Z-trienoyl-CoA in the peroxisome. RE3335 (EC 6.2.1.3), encoded by (SLC27A2) or (ACSL4) or (ACSL3) or (ACSL1) or (ACSL5) or (ACSL6). PMID 9784915. IT - fixed proton
- O2 + 5-oxo-12(R)-hydroxy-eicosa-8E,10E,14Z-trienoyl-CoA -> Hydrogen peroxide + 5-oxo-12(R)-hydroxy-eicosa-2E,8E,10E,14Z-tetraenoyl-CoA in the peroxisome. RE3334 (EC 1.3.3.6), encoded by (ACOX3) or (ACAA1) or (ACOX2) or (ACOX1). PMID 7649996.
- H2O + 5-oxo-12(R)-hydroxy-eicosa-2E,8E,10E,14Z-tetraenoyl-CoA <-> 3(S),12(R)-dihydroxy-5-oxo-eicosa-8E,10E,14Z-trienoyl-CoA in the peroxisome. RE3337 (EC 4.2.1.17), encoded by EHHADH. PMID 7649996.
- NAD+ + 3(S),12(R)-dihydroxy-5-oxo-eicosa-8E,10E,14Z-trienoyl-CoA <-> H+ + NADH + 3,5-dioxo-12(R)-hydroxy-eicosa-8E,10E,14Z-trienoyl-CoA in the peroxisome. RE3338 (EC 1.1.1.35), encoded by (HSD17B4) or (EHHADH). PMID 7649996.
- CoA + ATP + 6,7-dihydro-5-oxo-12-epi-leukotriene B <-> AMP + Diphosphate + 5-oxo-12(S)-hydroxy-eicosa-8E,10E,14Z-trienoyl-CoA in the peroxisome. RE3345 (EC 6.2.1.3), encoded by (SLC27A2) or (ACSL4) or (ACSL3) or (ACSL1) or (ACSL5) or (ACSL6). PMID 9784915. IT - fixed proton
- O2 + 5-oxo-12(S)-hydroxy-eicosa-8E,10E,14Z-trienoyl-CoA -> Hydrogen peroxide + 5-oxo-12(S)-hydroxy-eicosa-2E,8E,10E,14Z-tetraenoyl-CoA in the peroxisome. RE3341 (EC 1.3.3.6), encoded by (ACOX3) or (ACAA1) or (ACOX2) or (ACOX1). PMID 7649996.
- H2O + 5-oxo-12(S)-hydroxy-eicosa-2E,8E,10E,14Z-tetraenoyl-CoA <-> 3(S),12(S)-dihydroxy-5-oxo-eicosa-8E,10E,14Z-trienoyl-CoA in the peroxisome. RE3344 (EC 4.2.1.17), encoded by EHHADH. PMID 7649996.
- NAD+ + 3(S),12(S)-dihydroxy-5-oxo-eicosa-8E,10E,14Z-trienoyl-CoA <-> H+ + NADH + 3,5-dioxo-12(S)-hydroxy-eicosa-8E,10E,14Z-trienoyl-CoA in the peroxisome. RE3340 (EC 1.1.1.35), encoded by (HSD17B4) or (EHHADH). PMID 7649996.
- H+ + NADPH + 5-oxo-6E-12-epi-leukotriene B4 <-> NADP+ + 6,7-dihydro-5-oxo-12-epi-leukotriene B in the cytosol. RE3308 (EC 1.14.14.1), no gene assigned. PMID 9694844.
- ATP + CoA + 6,7-dihydro-5-oxo-12-epi-leukotriene B <-> AMP + Diphosphate + 5-oxo-12(S)-hydroxy-eicosa-8E,10E,14Z-trienoyl-CoA in the cytosol. RE3345 (EC 6.2.1.3), encoded by ACSL6. PMID 9784915. IT - fixed proton
- H+ + NADPH + 5-oxo-6E-12-epi-leukotriene B4 <-> NADP+ + 6,7-dihydro-5-oxo-12-epi-leukotriene B in the endoplasmic reticulum. RE3308 (EC 1.14.14.1), encoded by (CYP1A1) or (CYP1A2) or (CYP2E1) or (CYP3A4) or (CYP2C8) or (CYP2D6) or (CYP2A6) or (CYP19A1) or (CYP2C9) or (CYP4B1) or (CYP2B6) or (CYP3A5) or (CYP2A7) or (CYP3A7) or (CYP2F1) or (CYP2C18) or (CYP2J2) or (CYP4F8) or (CYP1B1) or (CYP2A13) or (CYP4Z1) or (CYP4X1) or (CYP2S1) or (CYP3A43) or (CYP4F11) or (CYP4F12). PMID 9694844.
- ATP + CoA + 6,7-dihydro-5-oxo-12-epi-leukotriene B <-> AMP + Diphosphate + 5-oxo-12(R)-hydroxy-eicosa-8E,10E,14Z-trienoyl-CoA in the endoplasmic reticulum. RE3335 (EC 6.2.1.3), encoded by (SLC27A2) or (ACSL4) or (ACSL3) or (ACSL1) or (ACSL5) or (ACSL6). PMID 9784915. IT - fixed proton
- ATP + CoA + 6,7-dihydro-5-oxo-12-epi-leukotriene B <-> AMP + Diphosphate + 5-oxo-12(S)-hydroxy-eicosa-8E,10E,14Z-trienoyl-CoA in the endoplasmic reticulum. RE3345 (EC 6.2.1.3), encoded by (SLC27A2) or (ACSL4) or (ACSL3) or (ACSL1) or (ACSL5) or (ACSL6). PMID 9784915. IT - fixed proton
- NADP+ + 6,7-dihydro-leukotriene B4 <-> H+ + NADPH + 6,7-dihydro-5-oxo-leukotriene B4 in the cytosol. RE3310 (EC 1.14.14.1), no gene assigned. PMID 9694844.
- ATP + CoA + 6,7-dihydro-5-oxo-leukotriene B4 <-> AMP + Diphosphate + 5-oxo-12(R)-hydroxy-eicosa-8E,10E,14Z-trienoyl-CoA in the cytosol. RE3335 (EC 6.2.1.3), encoded by ACSL6. PMID 9784915.
- NADP+ + 6,7-dihydro-leukotriene B4 <-> H+ + NADPH + 6,7-dihydro-5-oxo-leukotriene B4 in the endoplasmic reticulum. RE3310 (EC 1.14.14.1), encoded by (CYP1A1) or (CYP1A2) or (CYP2E1) or (CYP3A4) or (CYP2C8) or (CYP2D6) or (CYP2A6) or (CYP19A1) or (CYP2C9) or (CYP4B1) or (CYP2B6) or (CYP3A5) or (CYP2A7) or (CYP3A7) or (CYP2F1) or (CYP2C18) or (CYP2J2) or (CYP4F8) or (CYP1B1) or (CYP2A13) or (CYP4Z1) or (CYP4X1) or (CYP2S1) or (CYP3A43) or (CYP4F11) or (CYP4F12). PMID 9694844.
- NAD+ + 3(S),12(R)-dihydroxy-5-oxo-eicosa-8E,10E,14Z-trienoyl-CoA <-> H+ + NADH + 3,5-dioxo-12(R)-hydroxy-eicosa-8E,10E,14Z-trienoyl-CoA in the cytosol. RE3338 (EC 1.1.1.35), encoded by HSD17B10. PMID 7649996.
- H2O + 3-oxo-10(R)-hydroxy-octadeca-6E,8E,12Z-trienoyl-CoA <-> H+ + CoA + 3-oxo-10(R)-hydroxy-octadeca-6E,8E,12Z-trienoate in the cytosol. RE3339 (EC 3.1.2.2), encoded by (ACOT6) or (ACOT1) or (BAAT). PMID 11673457.
- NAD+ + 3(S),12(S)-dihydroxy-5-oxo-eicosa-8E,10E,14Z-trienoyl-CoA <-> H+ + NADH + 3,5-dioxo-12(S)-hydroxy-eicosa-8E,10E,14Z-trienoyl-CoA in the cytosol. RE3340 (EC 1.1.1.35), encoded by HSD17B10. PMID 7649996.
- H2O + 3-oxo-10(S)-hydroxy-octadeca-6E,8E,12Z-trienoyl-CoA <-> H+ + CoA + 3-oxo-10(S)-hydroxy-octadeca-6E,8E,12Z-trienoate in the cytosol. RE3343 (EC 3.1.2.2), encoded by (ACOT6) or (ACOT1) or (BAAT). PMID 11673457. IT - fixed proton
- Prostaglandin J2 <-> delta12-Prostaglandin J2 in the mitochondrion. RE3421, no gene assigned. PMID 11786541, 8521498.
- Reduced glutathione + delta12-Prostaglandin J2 <-> S-(9-deoxy-delta9,12-PGD2)-glutathione in the mitochondrion. RE3534 (EC 2.5.1.18), encoded by (GSTZ1) or (MGST1) or (GSTK1). PMID 9755286.
- O2 + H+ + NADPH + 10,11-dihydro-12-epi-leukotriene B4 -> H2O + NADP+ + 20-OH-10,11-dihydro-leukotriene B4 in the endoplasmic reticulum. RE3434 (EC 1.14.13.30), encoded by (CYP4F2) or (CYP4F3) or (CYP4F22). PMID 8244977, 9862787.
- O2 + H+ + NADPH + 20-OH-10,11-dihydro-leukotriene B4 -> H2O + NADP+ + 10,11-dihydro-20-dihydroxy-LTB4 in the endoplasmic reticulum. RE3436 (EC 1.14.13.30), encoded by (CYP4F2) or (CYP4F3) or (CYP4F22). PMID 8244977, 9862787.
- O2 + H+ + NADPH + 10,11-dihydro-20-dihydroxy-LTB4 -> H2O + NADP+ + 10,11-dihydro-20-trihydroxy-leukotriene B4 in the endoplasmic reticulum. RE3435 (EC 1.14.13.30), encoded by (CYP4F2) or (CYP4F3) or (CYP4F22). PMID 8244977, 9862787.
- H2O + 3(S),10(R)-OH-octadeca-6-trans-4,12-cis-trienoyl-CoA <-> H+ + CoA + 3(S),10(R)-OH-octadeca-6-trans-4,12-cis-trienoate in the cytosol. RE3444 (EC 3.1.2.2), encoded by (ACOT6) or (ACOT1) or (BAAT). PMID 11673457.
- ATP + CoA + 10,11-dihydro-12-epi-leukotriene B4 <-> AMP + Diphosphate + 10,11-dihydro-LTB4-CoA in the endoplasmic reticulum. RE3446 (EC 6.2.1.3), encoded by (SLC27A2) or (ACSL4) or (ACSL3) or (ACSL1) or (ACSL5) or (ACSL6). PMID 9784915. IT - fixed proton
- NAD+ + 3(S),5(S),12(R)-trihydroxy-eicosa-8-trans-6,14-cis-trienoyl-CoA <-> H+ + NADH + 3-oxo-5(S),12(R)-dihydroxy-eicosa-8-trans-6,14-cis-trienoyl-CoA in the cytosol. RE3448 (EC 1.1.1.35), encoded by HSD17B10. PMID 11368003, 9862787.
- O2 + timnodonate -> 5-hydroperoxy-EPA in the cytosol. RE3485 (EC 1.13.11.34), no gene assigned. PMID 10617998.
- 5-hydroperoxy-EPA <-> H2O + leukotriene A5 in the cytosol. RE3486, no gene assigned. PMID 8847485.
- H2O + leukotriene A5 <-> leukotriene B5 in the cytosol. RE3491 (EC 3.3.2.6), no gene assigned. PMID 6096400, 6330066.
- O2 + H+ + NADPH + leukotriene B5 -> H2O + NADP+ + 20-hydroxy-leukotriene B5 in the cytosol. RE3506 (EC 1.14.13.30), no gene assigned. PMID 8847485.
- H2O + leukotriene A5 <-> 5,12-dihydroxy-6E-LTB5 in the cytosol. RE3492, no gene assigned. PMID 8847485.
- Reduced glutathione + leukotriene A5 <-> leukotriene C5 in the cytosol. RE3495 (EC 4.4.1.20), no gene assigned. PMID 6096400, 6330066.
- H2O + leukotriene C5 <-> L-glutamate(1-) + leukotriene D5 in the cytosol. RE3494 (EC 2.3.2.2), no gene assigned. PMID 6096400, 6330066.
- 2 H+ + 5-hydroperoxy-EPA <-> H2O + 5-HEPE in the cytosol. RE3493, no gene assigned. PMID 6330066.
- NADP+ + 5-HEPE <-> H+ + NADPH + 5-oxo-EPE in the cytosol. RE3502 (EC 1.1.1.184), encoded by (CBR3) or (CBR1). PMID 8847485.
- O2 + timnodonate -> 5-hydroperoxy-EPA in the nucleus. RE3485 (EC 1.13.11.34), encoded by ALOX5. PMID 10617998.
- O2 + timnodonate -> 15(R)-hydroperoxy-EPE in the cytosol. RE3488 (EC 1.14.99.1), no gene assigned. PMID 11034610.
- O2 + timnodonate -> 15(R)-hydroperoxy-EPE in the nucleus. RE3488 (EC 1.14.99.1), encoded by (PTGS1) or (PTGS2). PMID 11034610.
- O2 + timnodonate -> 15(R)-hydroperoxy-EPE in the endoplasmic reticulum. RE3488 (EC 1.14.99.1), encoded by (PTGS1) or (PTGS2). PMID 11034610.
- O2 + timnodonate -> 15(R)-hydroperoxy-EPE in the peroxisome. RE3488 (EC 1.14.99.1), encoded by ACOX2. PMID 11034610.
- 2 H+ + 15(S)-hydroperoxy-EPE <-> H2O + 15(S)-HEPE in the cytosol. RE3490, no gene assigned. PMID 11034610.
- PGH3 <-> prostaglandin-e3 in the cytosol. RE3496 (EC 5.3.99.3), no gene assigned. PMID 12234478.
- PGH3 <-> Prostaglandin E3 in the nucleus. RE3496 (EC 5.3.99.3), encoded by PTGES3. PMID 12234478.
- O2 + 15(R)-HEPE -> H2O + 5(S),6(S)-epoxy-15(R)-HEPE in the nucleus. RE3498 (EC 1.13.11.34), encoded by ALOX5. PMID 11034610.
- O2 + 15(R)-HEPE -> H2O + 5(S),6(S)-epoxy-15(R)-HEPE in the endoplasmic reticulum. RE3498 (EC 1.13.11.34), no gene assigned. PMID 11034610.
- H2O + 5(S),6(S)-epoxy-15(R)-HEPE <-> 15-epi-lipoxin B5 in the endoplasmic reticulum. RE3500 (EC 3.3.2.9), encoded by EPHX1. PMID 11034610.
- H2O + 5(S),6(S)-epoxy-15(R)-HEPE <-> 15-epi-lipoxin A5 in the endoplasmic reticulum. RE3501 (EC 3.3.2.9), encoded by EPHX1. PMID 11034610.
- H2O + 5(S),6(S)-epoxy-15(R)-HEPE <-> 15-epi-lipoxin B5 in the cytosol. RE3500 (EC 3.3.2.9), encoded by EPHX2. PMID 11034610.
- H2O + 5(S),6(S)-epoxy-15(R)-HEPE <-> 15-epi-lipoxin B5 in the peroxisome. RE3500 (EC 3.3.2.9), encoded by EPHX2. PMID 11034610.
- H2O + 5(S),6(S)-epoxy-15(R)-HEPE <-> 15-epi-lipoxin A5 in the cytosol. RE3501 (EC 3.3.2.9), encoded by EPHX2. PMID 11034610.
- H2O + 5(S),6(S)-epoxy-15(R)-HEPE <-> 15-epi-lipoxin A5 in the peroxisome. RE3501 (EC 3.3.2.9), encoded by EPHX2. PMID 11034610.
- NADP+ + 5-HEPE <-> H+ + NADPH + 5-oxo-EPE in the peroxisome. RE3502 (EC 1.1.1.184), encoded by DHRS4. PMID 8847485.
- O2 + 18R-HEPE -> H2O + 5,6-epoxy,18R-HEPE in the cytosol. RE3503 (EC 1.13.11.34), no gene assigned. PMID 11034610.
- H2O + 5,6-epoxy,18R-HEPE <-> 5,12,18R-TriHEPE in the cytosol. RE3499, no gene assigned. PMID 11034610.
- O2 + 18R-HEPE -> H2O + 5,6-epoxy,18R-HEPE in the nucleus. RE3503 (EC 1.13.11.34), encoded by ALOX5. PMID 11034610.
- O2 + H+ + NADPH + leukotriene B5 -> H2O + NADP+ + 20-hydroxy-leukotriene B5 in the endoplasmic reticulum. RE3506 (EC 1.14.13.30), encoded by (CYP4F2) or (CYP4F3) or (CYP4F22). PMID 8847485.
- Reduced glutathione + 9-deoxy-delta12-PGD2 <-> S-(9-deoxy-delta12-PGD2)-glutathione in the cytosol. RE3532 (EC 2.5.1.18), no gene assigned. PMID 9755286.
- H+ + NADPH + S-(9-deoxy-delta12-PGD2)-glutathione <-> NADP+ + S-(11-hydroxy-9-deoxy-delta12-PGD2)-glutathione in the cytosol. RE3537 (EC 1.1.1.188), no gene assigned. PMID 9755286.
- Reduced glutathione + 9-deoxy-delta12-PGD2 <-> S-(9-deoxy-delta12-PGD2)-glutathione in the mitochondrion. RE3532 (EC 2.5.1.18), encoded by (GSTZ1) or (MGST1) or (GSTK1). PMID 9755286.
- Reduced glutathione + Prostaglandin J2 <-> S-(PGJ2)-glutathione in the cytosol. RE3533 (EC 2.5.1.18), no gene assigned. PMID 9755286.
- Reduced glutathione + Prostaglandin J2 <-> S-(PGJ2)-glutathione in the mitochondrion. RE3533 (EC 2.5.1.18), encoded by (GSTZ1) or (MGST1) or (GSTK1). PMID 9755286.
- Reduced glutathione + delta12-Prostaglandin J2 <-> S-(9-deoxy-delta9,12-PGD2)-glutathione in the cytosol. RE3534 (EC 2.5.1.18), no gene assigned. PMID 9755286.
- H+ + NADPH + S-(9-deoxy-delta9,12-PGD2)-glutathione <-> NADP+ + S-(11-OH-9-deoxy-delta9,12-PGD2)-glutathione in the cytosol. RE3536 (EC 1.1.1.188), no gene assigned. PMID 9755286.
- H+ + O2 + NADPH + leukotriene E4(1-) -> H2O + NADP+ + 20-hydroxy-leukotriene E4(1-) in the peroxisome. RE3550 (EC 1.14.13.34), no gene assigned. PMID 12054595.
- NAD+ + 20-hydroxy-leukotriene E4(1-) <-> H+ + NADH + 20-oxo-leukotriene E4 in the peroxisome. RE3551 (EC 1.1.1.1), no gene assigned. PMID 12054595.
- NAD+ + H2O + 20-oxo-leukotriene E4 <-> 2 H+ + NADH + 20-COOH-leukotriene E4 in the peroxisome. RE3552 (EC 1.2.1.3), no gene assigned. PMID 12054595.
- CoA + ATP + 20-COOH-leukotriene E4 <-> AMP + Diphosphate + CoA-20-COOH-LTE4 in the peroxisome. RE3577 (EC 6.2.1.3), encoded by (SLC27A2) or (ACSL4) or (ACSL3) or (ACSL1) or (ACSL5) or (ACSL6). PMID 9784915. IT - fixed proton
- O2 + CoA-20-COOH-LTE4 -> Hydrogen peroxide + 18E-20-oxo-20-CoA-LTE4 in the peroxisome. RE3576 (EC 1.3.3.6), encoded by (ACOX3) or (ACAA1) or (ACOX2) or (ACOX1). PMID 12054595.
- H2O + 18E-20-oxo-20-CoA-LTE4 <-> 18(R)-hydroxy-20-oxo-20-CoA-LTE4 in the peroxisome. RE3578 (EC 4.2.1.17), encoded by EHHADH. PMID 12054595.
- H+ + NADH + CoA-20-COOH-18-oxo-LTE4 <-> NAD+ + 18(R)-hydroxy-20-oxo-20-CoA-LTE4 in the peroxisome. RE3572 (EC 1.1.1.35), encoded by (HSD17B4) or (EHHADH). PMID 12054595.
- Reduced glutathione + prostaglandin-a2 <-> S-(PGA2)-glutathione in the cytosol. RE3554 (EC 2.5.1.18), no gene assigned. PMID 9755286.
- Reduced glutathione + Prostaglandin A2 <-> S-(PGA2)-glutathione in the endoplasmic reticulum. RE3554 (EC 2.5.1.18), encoded by (MGST3) or (MGST2) or (MGST1). PMID 9755286.
- Reduced glutathione + prostaglandin A1(1-) <-> S-(PGA1)-glutathione in the mitochondrion. RE3557 (EC 2.5.1.18), encoded by (GSTZ1) or (MGST1) or (GSTK1). PMID 9755286.
- Reduced glutathione + prostaglandin A1(1-) <-> S-(PGA1)-glutathione in the endoplasmic reticulum. RE3557 (EC 2.5.1.18), encoded by (MGST3) or (MGST2) or (MGST1). PMID 9755286.
- H2O + 18-CoA-18-oxo-dinorleukotriene B4 <-> H+ + CoA + omega-carboxy-trinor-leukotriene B4 in the cytosol. RE3560 (EC 3.1.2.2), encoded by (ACOT6) or (ACOT1) or (BAAT). PMID 11673457.
- CoA + ATP + 20-carboxy-leukotriene-B4 <-> AMP + Diphosphate + 20-CoA-20-oxo-leukotriene B4 in the peroxisome. RE3562 (EC 6.2.1.3), encoded by (SLC27A2) or (ACSL4) or (ACSL3) or (ACSL1) or (ACSL5) or (ACSL6). PMID 9784915. IT - fixed proton
- O2 + 20-CoA-20-oxo-leukotriene B4 -> Hydrogen peroxide + 18E-20-oxo-20-CoA-LTB4 in the peroxisome. RE3561 (EC 1.3.3.6), encoded by (ACOX3) or (ACAA1) or (ACOX2) or (ACOX1). PMID 12054595.
- H2O + 18E-20-oxo-20-CoA-LTB4 <-> 20-CoA-20-oxo-18R-hydroxyleucotriene B4 in the peroxisome. RE3563 (EC 4.2.1.17), encoded by EHHADH. PMID 12054595.
- NAD+ + 20-CoA-20-oxo-18R-hydroxyleucotriene B4 <-> H+ + NADH + 18,20-dioxo-20-CoA-leukotriene B4 in the peroxisome. RE3564 (EC 1.1.1.35), encoded by (HSD17B4) or (EHHADH). PMID 12054595.
- NAD+ + 20-CoA-20-oxo-18R-hydroxyleucotriene B4 <-> H+ + NADH + 18,20-dioxo-20-CoA-leukotriene B4 in the cytosol. RE3564 (EC 1.1.1.35), encoded by HSD17B10. PMID 12054595.
- prostaglandin-a2 <-> prostaglandin-c2 in the cytosol. RE3566, no gene assigned. PMID 234423.
- 2 H+ + 15-hydroperoxyeicosa-8Z,11Z,13E-trienoate <-> H2O + 15-hydroxy-(8Z,11Z,13E)-eicosatrienoate in the cytosol. RE3570, no gene assigned. PMID 10617998, 1329675.
- 2 O2 + (8Z,11Z,14Z)-eicosatrienoic acid -> prostaglandin G1 in the cytosol. RE3571 (EC 1.14.99.1), no gene assigned. PMID 9115911, 9732298.
- 2 O2 + (8Z,11Z,14Z)-eicosatrienoic acid -> prostaglandin G1 in the endoplasmic reticulum. RE3571 (EC 1.14.99.1), encoded by (PTGS1) or (PTGS2). PMID 9115911, 9732298.
- H2O + 13E-tetranor-16-oxo-16-CoA-LTE4 <-> H+ + CoA + 13E-tetranor-16-carboxy-LTE4 in the peroxisome. RE3586 (EC 3.1.2.2), encoded by (ACOT8) or (ACOT4) or (BAAT). PMID 11673457. IT - fixed proton
- prostaglandin H1 <-> prostaglandin E1(1-) in the nucleus. RE3587 (EC 5.3.99.3), encoded by PTGES3. PMID 9115911, 9732298.
- H+ + NADPH + 12-oxo-20-carboxy-leukotriene B4 <-> NADP+ + 12-oxo-10,11-dihydro-20-COOH-LTB4 in the mitochondrion. RE3596 (EC 1.1.1.184), encoded by DHRS4. PMID 8244977, 9862787.
- H+ + NADPH + 12-oxo-20-carboxy-leukotriene B4 <-> NADP+ + 12-oxo-10,11-dihydro-20-COOH-LTB4 in the peroxisome. RE3596 (EC 1.1.1.184), encoded by DHRS4. PMID 8244977, 9862787.
- H+ + NADPH + 20-carboxy-leukotriene-B4 <-> NADP+ + 20-COOH-10,11-dihydro-LTB4 in the peroxisome. RE3597 (EC 1.1.1.184), encoded by DHRS4. PMID 8847485, 9862787.